COL14A1: pathway-derived functional interactions
Reactome functional interaction network. Organism: Homo sapiens.

COL14A1 acts on [catalysis, same complex] FYN.
COL14A1 is acted on by [catalysis, same complex, shared input] PTK2, PTK2B.
COL14A1 is acted on by [catalysis] CRTAP, MMP13, MMP9, P3H1, PPIB.
COL14A1 is functionally linked, without direction, to [same complex, shared input] ACTB, ACTBL2, ACTG1, ACTN1, ACTN2, ACTN4, CAV1, DMBT1, FLNA, FLNB, ITGA1, ITGA10, ITGA11, ITGA2, ITGA2B, ITGA3, ITGA4, ITGA5, ITGA6, ITGA7, ITGA8, ITGA9, ITGAD, ITGAE, ITGAL, ITGAM, ITGAV, ITGAX, ITGB1, ITGB2, ITGB4, ITGB5, ITGB6, ITGB7, ITGB8, ITGBL1, SERPINH1, VCL.
COL14A1 is functionally linked, without direction, to [same complex] FN1, LAMA1, LAMA2, LAMA3, LAMA4, LAMA5, LAMB1, LAMB2, LAMB3, LAMB4, LAMC1, LAMC2, LAMC3, NTN4.
COL14A1 is functionally linked, without direction, to [shared input] LIMS1, PARVA, PARVB.